reduced efflux of lipid
Key event 2453, AOP-Wiki

Level of organisation: Cellular
Upstream events: Inhibition to Microsomal Triglyceride Transfer Protein
Downstream events: Increase, lipid accumulation

Part of:
- Inhibition to Microsomal Triglyceride Transfer Protein Leads to Steatosis (AOP 653, as key event)